Systemic iron homeostasis
Hepcidin, an emerging and important player in brain iron homeostasis. Driton Vela. J Transl Med. 2018;16:25. PMC5803919, F1

Systemic iron homeostasis. Trivalent iron is reduced by ferrireductases (DcytB) before its absorption through DMT1 in enterocytes. Once inside enterocytes iron binds with chaperones like PCBs. PCBs act like intracellular iron transporters that distribute this metal to ferritin depots and probably to FPN. FPN is the main exporter of iron out of cells. This action of FPN is helped by ferrioxidases (like Heph). After its export out of cells, iron is immediately bound to Tf. This complex circulates in plasma and finally binds with its target, which is TFR1. Systemic iron availability is controlled by hepcidin. Hepcidin is produced in hepatocytes in response to different stimuli. Iron-mediated pathways are the main factors that induce hepcidin expression. The most important pathways activate LSECs, which in turn produce BMP6. BMP6 acts in a paracrine manner through BMPR in hepatocytes. BMPR activates SMAD pathway, which induces hepcidin expression. Iron pathways induce hepcidin expression through membrane proteins, like TFR2 and HFE, as well. Inflammatory signals are also important upregulators of hepcidin by acting through JAK/STAT pathway. Negative control is realized through ERFE, which is produced from erythrocyte precursors. BMP6 bone morphogenetic protein 6, BMPR BMP receptor, DcytB duodenal cytochrome B, DMT1 divalent metal transporter 1, ERFE erythroferrone, FPN ferroportin, HAMP hepcidin antimicrobial peptide, Heph hephaestin, HFE hemochromatosis protein, JAK2/STAT3 janus kinase 2/signal transducer and activator of transcription 3, LSEC liver sinusoidal endothelial cells, PCB poly-(rC)-binding protein, SMAD S-mothers against decapentaplegic, TFR transferrin receptor

Automatic matches of the figure's words to Homo sapiens gene names (unchecked): TFR2, HFE, BMP6, ERFE, HAMP, HEPH
